Organism: Bos taurus
Type: enzyme
EC: 1.1.1.105
General function: Lipid transport and metabolism
Specific function: Putative oxidoreductase.

Associated metabolites
NADP; NAD

Protein: Dehydrogenase/reductase SDR family member 7C (gene DHRS7C, UniProt Q1RMJ5, BMDBP01007)